L13_leader regulon
Staphylococcus carnosus subsp. carnosus TM300, RegPrecise 3

Biological process: Ribosome biogenesis
Regulator family: RF00555
Regulog: L13_leader - Staphylococcaceae
Regulator type: RNA regulatory element
Size: 2 genes in 1 operons
Method: comparative genomics reconstruction; positions are relative to the first gene's start codon

Regulated operons:
- rplM-rpsI. Element: CGGTATTGTTTTATA... at -173 (score 52.1). Genes: rplM (Sca_1703): LSU ribosomal protein L13p (L13Ae); rpsI (Sca_1702): SSU ribosomal protein S9p (S16e).
